D-Glutamine and D-glutamate metabolism in Staphylococcus aureus
Subsystem of Staphylococcus aureus N315 (BioModels MODEL2007150001), a genome-scale metabolic model of Staphylococcus aureus. It holds 5 reactions and 4 genes.
The model assigns no subsystems; reactions are grouped by the KEGG pathway of their KEGG reaction, so a group may be only a fragment of its pathway.

1. L-Glutamate:NAD+ oxidoreductase (deaminating), EC 1.4.1.2, 1.4.1.3, 1.4.1.14
   L-Glutamate + NAD+ + H2O ⇌ 2-Oxoglutarate + Ammonia + NADH + H+  (cytosol)
   Genes: SA0819

2. D-Glutamine:D-glutamyl-peptide 5-glutamyltransferase, EC 2.3.2.1
   D-Glutamine + D-Glutamyl-peptide ⇌ Ammonia + 5-D-Glutamyl-D-glutamyl-peptide  (cytosol)

3. L-Glutamate racemase, EC 5.1.1.3
   L-Glutamate ⇌ D-Glutamate  (cytosol)
   Genes: SA0997

4. UDP-N-acetylmuramoyl-L-alanine:D-glutamate ligase(ADP-forming), EC 6.3.2.9
   ATP + UDP-N-acetylmuramoyl-L-alanine + D-Glutamate ⇌ ADP + Orthophosphate + UDP-N-acetylmuramoyl-L-alanyl-D-glutamate  (cytosol)
   Genes: SA1026

5. UDP-N-acetylmuramate:L-alanine ligase (ADP-forming), EC 6.3.2.8
   ATP + UDP-N-acetylmuramate + L-Alanine ⇌ ADP + Orthophosphate + UDP-N-acetylmuramoyl-L-alanine  (cytosol)
   Genes: SA1561